Pathway figure: Novel Mathematical Model Describing Adaptive Cellular Drug Metabolism and Toxicity in the Chemoimmune System
Paper: A Novel Mathematical Model Describing Adaptive Cellular Drug Metabolism and Toxicity in the Chemoimmune System. Attila Tóth, et al. PLoS One. 2015;10(2):e0115533. PMC4338831, Fig 1
Text mining of the figure suggests these Homo sapiens genes: GSTA5, GSTM4, GSTO2, GSTA1, GSTM3, GSTM5, GSTZ1, GSTP1, GSTO1, GSTA2, GSTK1, GSTM2, GSTM1, GSTT2B, GSTA4, GSTA3, GSTT2

Caption: Modeled interactions of a single xenobiotic (X) with Phase 0-III effector enzymes and regulators. Solid arrows represent transport through membranes or biochemical reactions. Dashed arrows denote regulation including multi-step transcriptional and translational regulation (gray) and more direct interaction (black), such as binding of a drug to nuclear receptors. ABC0 and ABCIII symbolize general Phase 0 and Phase III efflux transporters, respectively. CYP and GST represent a Phase I oxidase (a member of the cytochrome P450 superfamily) and a Phase II GSH transferase, respectively. NR symbolizes a general xenobiotic nuclear receptor, while Nrf2 denotes a specific transcription factor. (GST, ABCIII and Nrf2 are duplicated to increase clarity of the figure. Regulatory arrows are not duplicated.) Letters ‘c’ and ‘e’ indicate cytoplasmic and extracellular localization, respectively. X’c is the CYP-oxidized cytoplasmic metabolite of Xc. X”c is the glutathione-conjugated form of X’c. X’bc represents reactive species produced by normal cell metabolism. X’bc is metabolized by the same pathway as X’c. Negative feedback loops are Xc → NR → CYP —| Xc, X’c (and X’bc) → Nrf2 → GST —| X’c (and X’bc), Xc → NR → ABC0 —| Xc, Xc → NR → Nrf2 → ABC0 —| Xc, where → denotes activation and —| denotes inhibition. Feedforward loops are Xc → NR → GST —| X’c, Xc → NR → ABCIII —| X”c (‘direct’ regulation) and Xc → NR → Nrf2 → GST —| X’c, Xc → NR → Nrf2 → ABCIII —| X”c (‘indirect’ regulation). For the complete wiring diagram with all details see
